Pathway figure: Molecular targets and mechanisms of cortex mori for lung cancer treatment: a network pharmacology study, molecular docking and in vitro and in vivo experimental validation
Paper: Molecular targets and mechanisms of cortex mori for lung cancer treatment: a network pharmacology study, molecular docking and in vitro and in vivo experimental validation. Ying-Ying Shao, et al. Front Oncol. 2025;15(NA). PMC12158998, F6
Automatic matches of the figure's words to Homo sapiens gene names (unchecked): BAD, CASP9, ENG, EGF, ERBB2, POLK, AK3, PAH, RET, FHIT, RASSF1

Caption: Non-small cell lung cancer pathway including PI3K-Akt signaling pathway and p53 signaling pathway
